Pathway figure: Cross-platform transcriptomic profiling of the response to recombinant human erythropoietin
Paper: Cross-platform transcriptomic profiling of the response to recombinant human erythropoietin. Guan Wang, et al. Sci Rep. 2021;11:21705. PMC8568984, F3

Caption: Biological network of the MGI RNA-seq dataset following Gene Ontology (biological process) gene set enrichment analysis in GSEA (v4.0.3) and visualisation in Cytoscape (3.8.0). Each circle (node) represents a gene set and two nodes are connected by lines (edges) indicating shared genes. The size of a node and width of an edge are proportional to the number of genes enriched in a gene set and the number of genes shared between gene sets, respectively. Gene sets that are similar were annotated and clustered to form a biological theme using the AutoAnnotate App in Cytoscape. The most significantly enriched gene set is used to label a gene set cluster, defined by NES. Red node: gene set enriched in EPO4. Purple node label: top gene sets with NES > 1.90. The enrichment map was created with pathway FDR < 0.1, nominal P < 0.05 and Jaccard Overlap coefficient > 0.375 with combined constant k = 0.5.
